Organism: Brucella anthropi (strain ATCC 49188 / DSM 6882 / CCUG 24695 / JCM 21032 / LMG 3331 / NBRC 15819 / NCTC 12168 / Alc 37) (Ochrobactrum anthropi)

Sub-pathway: AMP from IMP
Step 1 of 2: Adenylosuccinate synthetase, gene purA (Oant_1231), UniProt A6WY94, EC 6.3.4.4
  IMP + L-aspartate + GTP = N(6)-(1,2-dicarboxyethyl)-AMP + GDP + phosphate + 2 H(+) [RHEA:15753]
  Cofactors: Mg(2+)
  Location: Cytoplasm
  Function: Plays an important role in the de novo pathway of purine nucleotide biosynthesis. Catalyzes the first committed step in the biosynthesis of AMP from IMP.
  Evidence for the pathway: by sequence model

Pathway: AMP biosynthesis via de novo pathway (purine metabolism) in Brucella anthropi (strain ATCC 49188 / DSM 6882 / CCUG 24695 / JCM 21032 / LMG 3331 / NBRC 15819 / NCTC 12168 / Alc 37) (Ochrobactrum anthropi).
